5alpha-Pregnane-3,20-dione (cpd02312) in ModelSEED biochemistry

formula C21H32O2, charge 0, mass 316.0; SMILES CC(=O)[C@H]1CC[C@H]2[C@@H]3CC[C@H]4CC(=O)CC[C@]4(C)[C@H]3CC[C@]12C; InChIKey XMRPGKVKISIQBV-BJMCWZGWSA-N

Synonyms: 3,20-allopregnanedione; 3,20-dioxo-5-alpha-pregnane; 3,20-dioxo-5alpha-pregnane; 5-alpha-dihydroprogesterone; 5-alpha-pregnane-3,20-dione; 5alpha-Dihydroprogesterone; 5alpha-dihydroprogesterone

KEGG C03681; MetaCyc CPD-293; ChEBI 28952

Formed in:
- NADP + 3beta-Hydroxy-5alpha-pregnane-20-one <=> NADPH + H+ + 5alpha-Pregnane-3,20-dione (rxn04936, EC 1.1.1.278)
- NADP + Allopregnan-20alpha-ol-3-one <=> NADPH + H+ + 5alpha-Pregnane-3,20-dione (rxn14177, EC 1.1.1.149)
- 3beta-Hydroxy-5alpha-pregnane-20-one + NAD-P-OR-NOP <=> H+ + 5alpha-Pregnane-3,20-dione + NADH-P-OR-NOP (rxn40705, EC 1.1.1.213)
- NAD + 3beta-Hydroxy-5alpha-pregnane-20-one <=> NADH + H+ + 5alpha-Pregnane-3,20-dione (rxn43181)
- NAD + 3-alpha-OH DHP <=> NADH + H+ + 5alpha-Pregnane-3,20-dione (rxn51469)
- NAD + 5alpha-pregnan-20beta-ol-3-one <=> NADH + H+ + 5alpha-Pregnane-3,20-dione (rxn51473)
- 3-alpha-OH DHP + NAD-P-OR-NOP <=> H+ + 5alpha-Pregnane-3,20-dione + NADH-P-OR-NOP (rxn59891)
Consumed in:
- NADP + 5alpha-Pregnane-3,20-dione <=> NADPH + H+ + Progesterone (rxn01583, EC 1.3.1.22, 1.3.1.30)
- NADPH + H+ + 5alpha-Pregnane-3,20-dione <=> NADP + 3-alpha-OH DHP (rxn14124, EC 1.1.1.213)
- O2 + 5alpha-Pregnane-3,20-dione + Reduced flavin <=> H2O + H+ + Flavin + 5alpha-pregnan-17alpha-3,20-dione-17-ol (rxn58141)